MNXR197724: CMP-3-deoxy-D-manno-oct-2-ulosonate:(KDO)-lipid IVA 3-deoxy-D-manno-oct-2-ulosonate transferase

Reaction: alpha-Kdo-(2->6)-lipid IVA (E. coli) + CMP-3-deoxy-beta-D-manno-octulosonate = CMP + alpha-Kdo-(2->4)-alpha-Kdo-(2->6)-lipid IVA (E. coli) + H(+)
Mass and charge balanced.
Compounds:
- alpha-Kdo-(2->6)-lipid IVA (E. coli) (MNXM1101307; chebi:60364), C76H137N2O30P2, charge -5, SMILES CCCCCCCCCCC[C@@H](O)CC(=O)N[C@H]1[C@H](OC[C@H]2O[C@H](OP(=O)([O-])[O-])[C@H](NC(=O)C[C@H](O)CCCCCCCCCCC)[C@@H](OC(=O)C[C@H](O)CCCCCCCCCCC)[C@@H]2O)O[C@H](CO[C@]2(C(=O)[O-])C[C@@H](O)[C@@H](O)[C@@H]([C@H](O)CO)O2)[C@@H](OP(=O)([O-])[O-])[C@@H]1OC(=O)C[C@H](O)CCCCCCCCCCC
- CMP-3-deoxy-beta-D-manno-octulosonate (MNXM1364525; chebi:85987), C17H24N3O15P, charge -2, SMILES NC1=NC(=O)N([C@@H]2O[C@H](COP(=O)([O-])O[C@@]3(C(=O)[O-])C[C@@H](O)[C@@H](O)[C@@H]([C@H](O)CO)O3)[C@@H](O)[C@H]2O)C=C1
- CMP (MNXM1103302; chebi:60377), C9H12N3O8P, charge -2, SMILES NC1=NC(=O)N([C@@H]2O[C@H](COP(=O)([O-])[O-])[C@@H](O)[C@H]2O)C=C1
- alpha-Kdo-(2->4)-alpha-Kdo-(2->6)-lipid IVA (E. coli) (MNXM1104740; chebi:60365), C84H148N2O37P2, charge -6, SMILES CCCCCCCCCCC[C@@H](O)CC(=O)N[C@H]1[C@H](OC[C@H]2O[C@H](OP(=O)([O-])[O-])[C@H](NC(=O)C[C@H](O)CCCCCCCCCCC)[C@@H](OC(=O)C[C@H](O)CCCCCCCCCCC)[C@@H]2O)O[C@H](CO[C@]2(C(=O)[O-])C[C@@H](O[C@]3(C(=O)[O-])C[C@@H](O)[C@@H](O)[C@@H]([C@H](O)CO)O3)[C@@H](O)[C@@H]([C@H](O)CO)O2)[C@@H](OP(=O)([O-])[O-])[C@@H]1OC(=O)C[C@H](O)CCCCCCCCCCC
- H(+) (MNXM1; mnx:PROTON), H, charge 1, SMILES [H+]
EC numbers: 2.4.99.13 ((Kdo)-lipid IVA 3-deoxy-D-manno-octulosonic acid transferase)

The same reaction in each source database:
- KEGG R05074 (CMP-3-deoxy-D-manno-oct-2-ulosonate:(KDO)-lipid IVA 3-deoxy-D-manno-oct-2-ulosonate transferase): 3-Deoxy-D-manno-octulosonyl-lipid IV(A) + CMP-3-deoxy-D-manno-octulosonate <=> KDO2-lipid IVA + CMP
- Rhea 28062: alpha-Kdo-(2->6)-lipid IVA (E. coli) + CMP-3-deoxy-beta-D-manno-octulosonate = alpha-Kdo-(2->4)-alpha-Kdo-(2->6)-lipid IVA (E. coli) + CMP + H(+)
- ModelSEED rxn03439 (CMP-3-deoxy-D-manno-oct-2-ulosonate:(KDO)-lipid IVA 3-deoxy-D-manno-oct-2-ulosonate transferase; (KDO)-lipid IVA 3-deoxy-D-manno-octulosonic acid transferase; 3-deoxy-D-manno-oct-2-ulosonic acid transferase; 3-deoxy-D-manno-octulosonic acid transferase; 3-deoxy-manno-octulosonic acid transferase; KDO transferase; Kdo transferase; R05074; kdtA (gene name); waaA (gene name)): CMP-KDO + KDO-lipid IV(A) = CMP + H+ + kdo2-lipid iva
- VMH CDOSKT: CMP-3-deoxy-D-manno-octulosonate + KDO-lipid IV(A) => h + CMP + KDO(2)-lipid IV(A)
